Kinetic measurements of one enzymatic reaction
Escherichia coli: histidine---tRNA ligase (EC 6.1.1.21).
  - forward direction; rate law Michaelis-Menten; recombinant; pH 7.4, 37 °C; kcat 7 ± 2 s^-1, concentration(L-Histidine) 4e-06 to 2.4e-05 M, concentration(ATP) 0.0046 M, kcat/Km(L-Histidine) 8.15e+05 M^-1 s^-1, Km(L-Histidine) 8e-06 ± 2e-06 M
Escherichia coli: histidine---tRNA ligase (EC 6.1.1.21), hisS (P60906). Source: Design of an active fragment of a class II aminoacyl-tRNA synthetase and its significance for synthetase evolution (PMID 9131996).
  - forward direction; rate law Michaelis-Menten; recombinant; pH 7.5, 37 °C; concentration(L-Histidine) 2.24e-05 M, kcat 2.6 ± 0.4 s^-1, concentration(ATP) 0.0025 M, concentration(unknown compound) 1e-09 M, concentration(tRNA(His)) 1e-07 to 1e-05 M, Km(tRNA(His)) 1.4e-06 ± 6e-07 M, kcat/Km(tRNA(His)) 1.8e+06 M^-1 s^-1
  - forward direction; rate law Michaelis-Menten; recombinant; pH 7.5, 37 °C; Km(tRNA(His)) 1.3e-05 ± 1e-07 M, concentration(unknown compound) 1e-09 M, concentration(tRNA(His)) 1e-07 to 1e-05 M, kcat/Km(tRNA(His)) 1.1e+05 M^-1 s^-1, concentration(L-Histidine) 2.24e-05 M, kcat 1.5 ± 0.3 s^-1, concentration(ATP) 0.0025 M
  - forward direction; rate law Michaelis-Menten; recombinant; pH 7.5, 37 °C; concentration(unknown compound) 1e-07 M, concentration(ATP) 0.0025 M, Km(tRNA(His)) 1.6e-06 ± 4e-07 M, kcat/Km(tRNA(His)) 3100 M^-1 s^-1, concentration(tRNA(His)) 2e-07 to 8e-06 M, concentration(L-Histidine) 2.24e-05 M, kcat 0.005 ± 0.0005 s^-1
  - forward direction; rate law Michaelis-Menten; recombinant; pH 7.5, 37 °C; concentration(unknown compound) 5e-08 M, concentration(ATP) 0.0025 M, Km(tRNA(His)) 3.8e-06 ± 1.9e-06 M, kcat/Km(tRNA(His)) 6800 M^-1 s^-1, kcat 0.026 ± 0.004 s^-1, concentration(L-Histidine) 2.24e-05 M, concentration(tRNA(His)) 5e-07 to 2.5e-05 M
  - forward direction; concentration(ATP) 0.0025 M, concentration(Enzyme) 1.25e-08 M, Km(tRNA(His)) 5.6e-07 ± 1.5e-07 M, concentration(L-Histidine) 2.24e-05 M, kcat 0.0064 ± 0.0005 s^-1, concentration(tRNA(His)) 1e-07 to 1e-05 M, kcat/Km(tRNA(His)) 1.1e+04 M^-1 s^-1
  - forward direction; Km(tRNA(His)) 5.5e-06 ± 3.5e-06 M, concentration(L-Histidine) 2.24e-05 M, concentration(ATP) 0.0025 M, kcat 0.0026 ± 0.0006 s^-1, concentration(Enzyme) 1.25e-08 M, kcat/Km(tRNA(His)) 480 M^-1 s^-1, concentration(tRNA(His)) 1e-07 to 1e-05 M
  - forward direction; Km(tRNA(His)) 3.1e-07 ± 4e-08 M, kcat/Km(tRNA(His)) 530 M^-1 s^-1, concentration(tRNA(His)) 2e-07 to 8e-06 M, concentration(Enzyme) 6.28e-07 M, kcat 0.00016 ± 4e-06 s^-1, concentration(L-Histidine) 2.24e-05 M, concentration(ATP) 0.0025 M
  - forward direction; Km(tRNA(His)) 4.4e-06 ± 1.1e-06 M, concentration(ATP) 0.0025 M, concentration(L-Histidine) 2.24e-05 M, concentration(Enzyme) 1e-09 M, concentration(tRNA(His)) 5e-07 to 2.5e-05 M, kcat/Km(tRNA(His)) 26 M^-1 s^-1, kcat 0.00011 ± 0.00011 s^-1
  - forward direction; rate law Michaelis-Menten; recombinant; pH 8, 37 °C; concentration(L-Histidine) 1e-05 to 0.0005 M, kcat 142 ± 5 s^-1, concentration(unknown compound) 1e-08 M, kcat/Km(L-Histidine) 4.7e+06 M^-1 s^-1, Km(L-Histidine) 3e-05 ± 5e-06 M, concentration(ATP) 0.002 M
  - forward direction; Km(L-Histidine) 1.4e-05 ± 1e-06 M, kcat 140 ± 2 s^-1, concentration(L-Histidine) 1e-05 to 0.0005 M, kcat/Km(L-Histidine) 9.9e+06 M^-1 s^-1, concentration(Enzyme) 1e-08 M, concentration(ATP) 0.002 M
  - forward direction; concentration(Enzyme) 5e-07 M, kcat 0.19 ± 0.01 s^-1, concentration(ATP) 0.002 M, Km(L-Histidine) 4.6e-05 ± 1.4e-05 M, kcat/Km(L-Histidine) 4100 M^-1 s^-1, concentration(L-Histidine) 1e-05 to 0.0005 M
  - forward direction; rate law Michaelis-Menten; recombinant; pH 8, 37 °C; concentration(ATP) 1e-05 to 0.002 M, Km(ATP) 0.00089 ± 6.4e-05 M, concentration(unknown compound) 1e-08 M, kcat/Km(ATP) 1.3e+05 M^-1 s^-1, concentration(L-Histidine) 0.002 M, kcat 120 ± 4 s^-1
  - forward direction; concentration(L-Histidine) 0.002 M, kcat 110 ± 13 s^-1, concentration(Enzyme) 1e-08 M, concentration(ATP) 1e-05 to 0.002 M, kcat/Km(ATP) 1.8e+05 M^-1 s^-1, Km(ATP) 0.0006 ± 1.8e-05 M
  - forward direction; concentration(ATP) 1e-05 to 0.002 M, concentration(Enzyme) 5e-07 M, Km(ATP) 0.00074 ± 4.4e-05 M, kcat 0.17 ± 0.01 s^-1, kcat/Km(ATP) 230 M^-1 s^-1, concentration(L-Histidine) 0.002 M
  - forward direction; Km(tRNA(His)) 1.9e-07 M, concentration(ATP) 0.0025 M, kcat 0.004 s^-1, concentration(Enzyme) 2e-07 M, concentration(tRNA(His)) 1e-07 to 1e-05 M, concentration(L-Histidine) 2.24e-05 M
Escherichia coli: histidine---tRNA ligase (EC 6.1.1.21), hisS (P60906). Source: Isolation and analysis of mutated histidyl-tRNA synthetases from Escherichia coli (PMID 9266856).
  - forward direction; kcat 6 ± 2 s^-1, kcat/Km(L-Histidine) 5.5e+05 M^-1 s^-1, concentration(L-Histidine) 4e-06 to 2.4e-05 M, Km(L-Histidine) 1.1e-05 ± 4e-06 M, concentration(ATP) 0.0046 M
  - forward direction; kcat/Km(L-Histidine) 3.7e+05 M^-1 s^-1, concentration(ATP) 0.0046 M, Km(L-Histidine) 1.7e-05 ± 9e-06 M, concentration(L-Histidine) 4e-06 to 2.4e-05 M, kcat 6 ± 2 s^-1
  - forward direction; Km(L-Histidine) 2e-05 ± 4e-06 M, concentration(ATP) 0.0046 M, concentration(L-Histidine) 4e-06 to 2.4e-05 M, kcat/Km(L-Histidine) 4.5e+05 M^-1 s^-1, kcat 9 ± 2 s^-1
  - forward direction; rate law Michaelis-Menten; recombinant; pH 7.4, 37 °C; Km(ATP) 0.00056 ± 2e-05 M, concentration(ATP) 0.0001 to 0.001 M, concentration(L-Histidine) 0.0001 M, kcat 34 ± 3 s^-1, kcat/Km(ATP) 6.1e+04 M^-1 s^-1
  - forward direction; concentration(ATP) 0.0001 to 0.001 M, kcat/Km(ATP) 2.4e+04 M^-1 s^-1, concentration(L-Histidine) 0.0001 M, Km(ATP) 0.00039 ± 8e-05 M, kcat 9 ± 2 s^-1
  - forward direction; Km(ATP) 0.00035 ± 8e-05 M, concentration(ATP) 0.0001 to 0.001 M, concentration(L-Histidine) 0.0001 M, kcat 8 ± 2 s^-1, kcat/Km(ATP) 2.2e+04 M^-1 s^-1
  - forward direction; concentration(L-Histidine) 0.0001 M, concentration(ATP) 0.0001 to 0.001 M, kcat 0.4 ± 0.1 s^-1, Km(ATP) 0.00033 ± 4e-05 M, kcat/Km(ATP) 1200 M^-1 s^-1
  - forward direction; kcat 0.45 ± 0.1 s^-1, Km(ATP) 0.0003 ± 2e-05 M, kcat/Km(ATP) 1700 M^-1 s^-1, concentration(ATP) 0.0001 to 0.001 M, concentration(L-Histidine) 0.0001 M
Escherichia coli: histidine---tRNA ligase (EC 6.1.1.21), hisS (P60906), hisS (P60908), hisS (P60907). Source: A Substrate-Assisted Concerted Mechanism for Aminoacylation by a Class II Aminoacyl-tRNA Synthetase (PMID 15751955).
  - forward direction; rate law Michaelis-Menten; pH 7.5, 37 °C; kcat 2.02 s^-1, Km(L-Histidine) 3e-05 ± 5e-06 M, Km(tRNA(His)) 3.4e-07 M, concentration(unknown compound) 1e-07 M, Km(ATP) 0.00089 ± 6.4e-05 M, kcat 130 ± 5 s^-1
  - forward direction; kcat 0.201 ± 0.001 s^-1, concentration(Enzyme) 1e-07 M, Km(L-Histidine) 0.000134 ± 1.8e-05 M, kcat 0.004 s^-1, Km(tRNA(His)) 5.15e-06 M
  - forward direction; Km(tRNA(His)) 4.8e-07 M, concentration(Enzyme) 1e-07 M, kcat 2.2 ± 0.083 s^-1, kcat 0.048 s^-1, Km(L-Histidine) 0.000996 ± 0.000131 M
Escherichia coli: histidine---tRNA ligase (EC 6.1.1.21), hisS (P60908), hisS (P60907), hisS (P60906). Source: A Substrate-Assisted Concerted Mechanism for Aminoacylation by a Class II Aminoacyl-tRNA Synthetase (PMID 15751955).
  - forward direction; Km(tRNA(His)) 1.7e-07 M, Km(L-Histidine) 3.53e-05 ± 4.4e-06 M, kcat 0.329 ± 0.01 s^-1, concentration(Enzyme) 1e-07 M, kcat 0.01 s^-1
Salmonella typhimurium: histidine---tRNA ligase (EC 6.1.1.21).
  - forward direction; rate law Michaelis-Menten; pH 7.5, 37 °C; concentration(L-Histidine) 8e-06 to 8e-05 M, Km(L-Histidine) 2.5e-05 M, concentration(tRNA(His)) 6.6e-07 M, concentration(ATP) 0.00344 M
  - forward direction; rate law Michaelis-Menten; pH 7.5, 37 °C; concentration(tRNA(His)) 4.75e-08 to 6e-07 M, Km(tRNA(His)) 1.1e-07 M, concentration(L-Histidine) 5.5e-05 M, concentration(ATP) 0.004 M
Salmonella typhimurium: histidine---tRNA ligase (EC 6.1.1.21). Source: Histidine Regulation in Salmonella typhimurium. X. Kinetic studies of mutant histidyl transfer ribonucleic acid synthetases (PMID 4553439).
  - forward direction; Km(tRNA(His)) 2.1e-07 M, concentration(ATP) 0.004 M, concentration(L-Histidine) 5.5e-05 M, concentration(tRNA(His)) 4.75e-08 to 4e-07 M
Salmonella typhimurium: histidine---tRNA ligase (EC 6.1.1.21), hisS (O52765). Source: Histidine Regulation in Salmonella typhimurium. X. Kinetic studies of mutant histidyl transfer ribonucleic acid synthetases (PMID 4553439).
  - forward direction; rate law Michaelis-Menten; pH 7.5, 37 °C; Km(ATP) 0.00014 M, concentration(L-Histidine) 5.5e-05 M, concentration(tRNA(His)) 7.7e-07 M, concentration(ATP) 6e-05 to 0.001 M
  - forward direction; Km(ATP) 0.00199 M, concentration(ATP) 7.5e-05 to 0.001 M, concentration(tRNA(His)) 7.7e-07 M, concentration(L-Histidine) 5.5e-05 M
  - forward direction; concentration(ATP) 0.00344 M, Km(L-Histidine) 0.000905 M, concentration(L-Histidine) 6e-05 to 0.0002 M, concentration(tRNA(His)) 6.6e-07 M
  - forward direction; Km(L-Histidine) 5e-06 M, concentration(tRNA(His)) 6.6e-07 M, concentration(ATP) 0.00344 M, concentration(L-Histidine) 8e-06 to 8e-05 M
  - forward direction; Km(L-Histidine) 2.2e-05 M, concentration(L-Histidine) 7.5e-06 to 8e-05 M, concentration(tRNA(His)) 6.6e-07 M, concentration(ATP) 0.00344 M
  - forward direction; Km(tRNA(His)) 8.15e-07 M, concentration(tRNA(His)) 4.75e-08 to 6e-07 M, concentration(L-Histidine) 5.5e-05 M, concentration(ATP) 0.004 M

Reaction: ATP + L-Histidine + tRNA(His) <-> Diphosphate + AMP + L-Histidyl-tRNA(His) (SABIO-RK)